Pathway: L-arginine biosynthesis
Organism: Rhodopseudomonas palustris (strain TIE-1)

Class: Amino-acid biosynthesis

Sub-pathway: L-arginine from L-ornithine and carbamoyl phosphate
Step 2 of 3: Argininosuccinate synthase, gene argG (Rpal_0397), UniProt B3Q9D3, EC 6.3.4.5
  L-citrulline + L-aspartate + ATP = 2-(N(omega)-L-arginino)succinate + AMP + diphosphate + H(+) [RHEA:10932]
  Location: Cytoplasm
  Evidence for the pathway: by sequence model
Step 3 of 3: Argininosuccinate lyase, gene argH (Rpal_5225), UniProt B3QCB2, EC 4.3.2.1
  2-(N(omega)-L-arginino)succinate = fumarate + L-arginine [RHEA:24020]
  Location: Cytoplasm
  Evidence for the pathway: by sequence model

Sub-pathway: N(2)-acetyl-L-ornithine from L-glutamate
Step 2 of 4: Acetylglutamate kinase, gene argB (Rpal_0633), UniProt B3QCH9, EC 2.7.2.8
  N-acetyl-L-glutamate + ATP = N-acetyl-L-glutamyl 5-phosphate + ADP [RHEA:14629]
  Location: Cytoplasm
  Evidence for the pathway: by sequence model
